MNXR171905: reaction in the MetaNetX namespace

Reaction: (9Z)-hexadecenamide (MNXM107535) + H2O (WATER) = (9Z)-hexadecenoate (MNXM1107900) + NH4(+) (MNXM729302)
Mass and charge balanced.
Compounds:
- (9Z)-hexadecenamide (MNXM107535; chebi:146162), C16H31NO, charge 0, SMILES CCCCCC/C=C\CCCCCCCC(N)=O
- H2O (WATER; mnx:WATER), H2O, charge 0, SMILES [H]O[H]
- (9Z)-hexadecenoate (MNXM1107900; chebi:32372), C16H29O2, charge -1, SMILES CCCCCC/C=C\CCCCCCCC(=O)[O-]
- NH4(+) (MNXM729302; chebi:28938), H4N, charge 1, SMILES [H][N+]([H])([H])[H]

The same reaction in each source database:
- Rhea 62980: (9Z)-hexadecenamide + H2O = (9Z)-hexadecenoate + NH4(+)
